dld-1, Protein DLD-1 (Caenorhabditis elegans)

Lipid-related gene in the LIPID MAPS Proteome Database (LMP007873). Gene ID 178387. UniProt O17953.

Synonyms: CELE_LLC1.3
Alternate names: Protein DLD-1
EC Number: 1.8.1.4
Catalytic Activity: Protein N(6)-(dihydrolipoyl)lysine + NAD(+) = protein N(6)-(lipoyl)lysine + NADH.
Cofactor: Name=FAD; Xref=ChEBI:CHEBI:57692; Evidence={ECO:0000250}; Note=Binds 1 FAD per subunit. {ECO:0000250};
Similarity: Belongs to the class-I pyridine nucleotide-disulfide oxidoreductase family. {ECO:0000305}.
Subcellular Location: Mitochondrion matrix {ECO:0000250}.
KEGG pathways: Citrate cycle (TCA cycle); Glycine, serine and threonine metabolism; Glycolysis / Gluconeogenesis
GO function: dihydrolipoyl dehydrogenase activity (IEA); flavin adenine dinucleotide binding (IEA)
GO process: cell redox homeostasis (IEA); fatty acid biosynthetic process (IEA)
GO component: mitochondrion (IEA)
Domains: Dihydrolipoamide dehydrogenase; FAD-dependent pyridine nucleotide-disulphide oxidoreductase; FAD/NAD-linked reductase, dimerisation domain; Pyridine nucleotide-disulphide oxidoreductase, FAD/NAD(P)-binding domain; Pyridine nucleotide-disulphide oxidoreductase, NAD-binding domain; Pyridine nucleotide-disulphide oxidoreductase, class I, active site; Pyridine nucleotide-disulphide oxidoreductase, dimerisation domain